bitolterol
Homo sapiens, Comparative Toxicogenomics Database, MeSH C011685

Bitolterol results in increased activity of protein:
- ADRB2 (PMID 34601065)

Interactions in context:
- ICI 118551 inhibits the reaction [bitolterol results in increased activity of ADRB2 protein] (PMID 34601065)

Effects on cell and tissue processes:
- [bitolterol results in increased activity of ADRB2 protein] which results in increased positive regulation of CREB transcription factor activity, in HEK293 Cells (PMID 34601065)
- ICI 118551 inhibits the reaction [[bitolterol results in increased activity of ADRB2 protein] which results in increased positive regulation of CREB transcription factor activity], in HEK293 Cells (PMID 34601065)
